Category: Riboflavin metabolism
Organism: Homo sapiens
Source: KEGG-PC, pathway

Members (6):
- ACP6, BLVRB, ENPP1, FLAD1, RFK, TYR